Caption: Working model of RIG-I pathway activation in the tumour microenvironment (TME). Activation of RIG-I signalling pathway in the tumour cells leads to type I IFN-driven immune response and preferential activation of programmed tumour cell death. Both the cytolytic activity of natural killer (NK) cells and phagocytic potential of macrophages are increased, while the T-regulatory cell differentiation was reduced in response to type I IFN-enriched microenvironment. Maturation of DCs will result in enhanced CD8+ T-lymphocytes cross-priming in tumour draining lymph nodes. RIG-I, retinoic acid induced gene 1; IFN, interferon; NK, natural killer; DC, dendritic cell; TME, tumour microenvironment.
Paper: The Innate Immune Signalling Pathways: Turning RIG-I Sensor Activation against Cancer. Sandra Iurescia, et al. Cancers (Basel). 2020 Nov;12(11):3158. PMC7693898, F2
Pathway figure: Working model of RIG-I pathway activation in the tumour microenvironment (TME)
